Regulon: BirA regulon
Species: Alteromonadales bacterium TW-7
Database: RegPrecise 3
Biological process: Biotin biosynthesis
Effector: Biotin
Regulator family: BirA
Regulator locus tag: ATW7_16780
Regulog: BirA - Alteromonadales
Regulator type: Transcription factor
Regulation mode: repressor
Size: 5 genes in 2 operons
Method: comparative genomics reconstruction; positions are relative to the first gene's start codon

Regulated operons:
Operon bioA
  Site: TTGTCAACG-(16)-AGTTTACAT at -34 (score 8)
  bioA (ATW7_13078): Adenosylmethionine-8-amino-7-oxononanoate aminotransferase (EC 2.6.1.62)
Operon bioB-bioF-bioC-bioD
  Site: ATGTAAACT-(16)-CGTTGACAA at -95 (score 8)
  bioB (ATW7_13073): Biotin synthase (EC 2.8.1.6)
  bioF (ATW7_13068): 8-amino-7-oxononanoate synthase (EC 2.3.1.47)
  bioC (ATW7_13063): Biotin biosynthesis protein BioC
  bioD (ATW7_13058): Dethiobiotin synthetase (EC 6.3.3.3)
